An enzyme class
Reactions measured:
- H2O + Succinyl-Ala-Ala-Pro-Val-7-(4-methyl)coumarylamide <-> Succinyl-Ala-Ala-Pro-Val + 7-Amino-4-methylcoumarin
- H2O + Methoxysuccinyl-Ala-Ala-Pro-Val-4-nitroanilide <-> 4-Nitroaniline + Methoxysuccinyl-Ala-Ala-Pro-Val
- H2O + Methoxysuccinyl-Ala-Ala-Pro-Val-7-(4-methyl)coumarylamide <-> Methoxysuccinyl-Ala-Ala-Pro-Val + 7-Amino-4-methylcoumarin
- H2O + Methoxysuccinyl-Lys(2-picolinoyl)-Ala-Pro-Val-4-nitroanilide <-> 4-Nitroaniline + Methoxysuccinyl-Lys(2-picolinoyl)-Ala-Pro-Val

EC 3.4.21.76, myeloblastin (SABIO-RK enzyme)
Other names: PMNL proteinase; leukocyte proteinase 3; leukocyte proteinase 4; Wegener's granulomatosis autoantigen; roteinase PR-3; proteinase-3
Class: Hydrolases > Acting on peptide bonds (peptide hydrolases) > Serine endopeptidases